Tetrachloroethene degradation in an organism that the file does not name
Subsystem of OptFlux repository model iVW583, a genome-scale metabolic model of an organism that the file does not name. It holds 9 reactions and 9 genes.

1. epoxide hydrolase (1062), EC 3.3.2.3
   ETHOX => GLYCOL  (cytoplasm)
   Genes: Contig1097.orf2

2. epoxide hydrolase (1063), EC 3.3.2.3
   ETHOX => GLYCOL  (cytoplasm)
   Genes: Contig1826.orf5

3. epoxide hydrolase (1064), EC 3.3.2.3
   ETHOX => GLYCOL  (cytoplasm)
   Genes: Contig1962.orf4

4. epoxide hydrolase (1065), EC 3.3.2.3
   ETHOX => GLYCOL  (cytoplasm)
   Genes: Contig1977.orf9

5. epoxide hydrolase (1066), EC 3.3.2.3
   ETHOX => GLYCOL  (cytoplasm)
   Genes: Contig2063.orf6

6. epoxide hydrolase (1067), EC 3.3.2.3
   ETHOX => GLYCOL  (cytoplasm)
   Genes: Contig2082.orf10

7. epoxide hydrolase (1068), EC 3.3.2.3
   ETHOX => GLYCOL  (cytoplasm)
   Genes: Contig2082.orf16

8. epoxide hydrolase (1069), EC 3.3.2.3
   ETHOX => GLYCOL  (cytoplasm)
   Genes: Contig2107.orf8

9. epoxide hydrolase (1070), EC 3.3.2.3
   ETHOX => GLYCOL  (cytoplasm)
   Genes: Contig2116.orf12